# PP121
Type: chemical
Organism: Homo sapiens
Identifier: CHEBI:50915

Targets:
- PP121 (chemical) down-regulates MTOR by chemical inhibition. Other
- PP121 (chemical) down-regulates PI3K (complex) by chemical inhibition. Other
- PP121 (chemical) down-regulates PIK3CA by chemical inhibition. Other
- PP121 (chemical) down-regulates PIK3CB by chemical inhibition. Other
- PP121 (chemical) down-regulates PIK3CD by chemical inhibition. Other
- PP121 (chemical) down-regulates PIK3CG by chemical inhibition. Other
- PP121 (chemical) down-regulates PRKDC by chemical inhibition. Other